Ethoxyquin
Oreochromis niloticus, Comparative Toxicogenomics Database, MeSH D005015

Ethoxyquin results in increased expression of mRNA:
- CYP1A (PMID 22394341)
